Reaction: D-Mannose <-> D-Mannose (SABIO-RK)

Mycoplasma gallisepticum: enzyme. Source: Sugar transport in Mycoplasma gallisepticum (PMID 5773029).
  D-Mannose => D-Mannose; rate law Michaelis-Menten; pH 8, 37 °C; Km(D-Mannose) 3.4e-06 M, Vmax 1.417e-09 mol s^-1 g^-1
Saccharomyces cerevisiae: enzyme. Source: Control of glycolytic dynamics by hexose transport in Saccharomyces cerevisiae (PMID 11159431).
  D-Mannose => D-Mannose; rate law Michaelis-Menten; 20 °C; Vmax 2.9e-06 ± 1.333e-07 mol s^-1 g^-1, Km(D-Mannose) 0.0225 ± 0.0016 M